MNXR193195: reaction in the MetaNetX namespace

Reaction: a holo [hydroxymethylbilane synthase] ES intermediate + porphobilinogen = a [hydroxymethylbilane synthase] ES2 intermediate + NH4(+)
Mass and charge balanced.

The same reaction in each source database:
- MetaCyc RXN-21527: a holo [hydroxymethylbilane synthase] ES intermediate + porphobilinogen => a [hydroxymethylbilane synthase] ES2 intermediate + ammonium
